Relations of Homo sapiens SLC25A28 in Comparative Toxicogenomics Database, through Pathway Commons
This database curates links between chemicals and genes. Its gene-to-gene pairs are inferred by rule, often only because both genes are linked to the same chemical, so the cited papers may not show a direct effect.

SLC25A28 is affected by Arsenic Trioxide [PMID 20458559, 25256833]; CGP 52608 [PMID 28238834]; CH-223191 [PMID 35412187]; Resveratrol [PMID 23557933]; S-(1,2-dichlorovinyl)-L-cysteine [PMID 35811015]; afimoxifene [PMID 21233418]; aflatoxin B1 [PMID 27153756]; aristolochic acid A [PMID 33212167]; benzo[a]pyrene [PMID 20106945, 21632981, 22316170, 26238291, 27901495, 35412187]; bisphenol A [PMID 22576693, 32145629, 33376534]; estrogen [PMID 21233418]; ethanol [PMID 35412187]; hexamethylene diisocyanate [PMID 25445006]; lipopolysaccharide [PMID 35811015]; nickel atom [PMID 25583101]; nitrogen dioxide [PMID 27448387]; paracetamol [PMID 25704631, 26690555, 33387578]; sodium arsenite [PMID 34032870]; tunicamycin [PMID 22378314]; urethane [PMID 28818685]; valproic acid [PMID 29154799].
SLC25A28 is in a complex with RORA.